Candidate Homo sapiens genes, from OCR of the figure and alias matching: FGFR1, PTEN, PDK1, TSC2

Caption: Schematic representation of the PI3K/AKT/mTOR axis and its alterations in breast cancer. Alpelisib selectively inhibits the p110α subunit of PI3K, which is mutated and constitutively activated in approximately 40% of HR+ HER2− BC
Paper: Everolimus versus alpelisib in advanced hormone receptor-positive HER2-negative breast cancer: targeting different nodes of the PI3K/AKT/mTORC1 pathway with different clinical implications. Claudio Vernieri, et al. Breast Cancer Res. 2020;22:33. PMC7137211, F1
Pathway figure: PI3K/AKT/mTOR axis and its alterations in breast cancer
